ESCAPE-NA1 Trial Brings Hope of Neuroprotective Drugs for Acute Ischemic Stroke: Highlights of the Phase 3 Clinical Trial on Nerinetide
ESCAPE-NA1 Trial Brings Hope of Neuroprotective Drugs for Acute Ischemic Stroke: Highlights of the Phase 3 Clinical Trial on Nerinetide. Xin-Fu Zhou. Neurosci Bull. 2021 Apr;37(4):579-581. PMC8055737, F1

Schematic showing the interaction between alteplase and nerinetide. A A stroke elicits acute neurotoxicity mediated by the NMDAR/PSD-95/nNOS/NO signaling pathway. B The neuroprotective mechanism of nerinetide (NA1). C The potential drug-drug interaction between alteplase and nerinetide that negates its therapeutic benefit.

Automatic matches of the figure's words to Homo sapiens gene names (unchecked): CAT, AN, PLG
